Curated chemical-gene interactions, Comparative Toxicogenomics Database (part 1 of 41)
Organism: Mus musculus

The compound results in increased expression of mRNA:
- A4gnt, Aaas, Aacs, Aak1, Abca17, Abcg4, Abhd15, Abi3bp, Ache, Ackr1, Acnat1, Acoxl, Acp7, Acsf2, Actg1, Actn1, Acyp1, Adad1, Adam17, Adam21, Adam25, Adam6b, Adamts14, Adamts8, Adcyap1, Adgrb1, Adgrd1, Adi1, Adra1d, Afg1l, Agbl2, Agbl4, Agmo, Agpat1, Agtpbp1, Aim2, Aldh1a1, Aldoart2, Alox12b, Alox5, Amigo2, Amt, Ang2, Angptl8, Ankrd34a, Ankrd40, Anp32a, Anp32b, Anxa8, Aoc3, Ap4b1, Apobec3, Aqp5, Ar, Arhgap10, Arhgap11a, Arhgap26, Arhgap28, Arhgap33, Arhgef1, Arhgef16, Arhgef19, Arhgef4, Arid4b, Arl4c, Armc3, Arpc4, Arr3, Art2b, Arvcf, Asb2, Ascc1, Ascl2, Asic2, Asic4, Asic5, Astn2, Atat1, Atf6b, Atg9b, Atn1, Atp11b, Atp1a3, Atp2a3, Atp4b, Atp6v1e2, Atpaf1, Azi2, B2m, B3gnt8, Bank1, Bard1, Barx2, Baz2a, Bcas1, Bcl11a, Bglap3, Bhlha9, Birc5, Blcap, Bmp10, Bnip2, Bora, Bpifa5, Bpifb6, Brdt, Btc, Btla, C1d, C2cd2, C2cd3, C78228, C8g, Cabp1, Cabp2, Cacna1d, Cacna1h, Cacna2d2, Cacnb3, Cacng6, Calcoco1, Calhm6, Camk1, Camk2a, Caprin1, Capzb, Card6, Carm1, Carmil3, Casp14, Casp8ap2, Casz1, Cat, Catsper3, Catsperd, Cby2, Ccdc138, Ccdc150, Ccdc169, Ccdc34, Ccdc39, Ccl7, Ccnd3, Ccnf, Ccnj, Ccnt1, Ccr10, Ccr3, Ccr6, Ccr7 (PMID 25016146)
- Cd101, Scart1, Cd19, Cd2, Cd209a, Cd22, Cd244a, Cd27, Cd28, Cd300a, Cd37, Cd3e, Cd4, Cd47, Cd79a, Cd79b, Cd96, Cdh12, Cdhr3, Ceacam20, Celf3, Celf6, Cenpm, Cenpw, Cep112it, Cep128, Cep192, Cep250, Cep72, Ces1h, Ces2e, Cetn1, Cfap91, Chchd2, Chrna6, Chrna9, Chrnb2, Chrnb4, Chst12, Cideb, Ciita, Cited2, Ckap2l, Cldn17, Cldn6, Cldn9, Cldnd2, Clic3, Clic6, Clip2, Clps, Cndp1, Cnga2, Cnih2, Cnot3, Cnot7, Cnot9, Cntd1, Cntn2, Coch, Col27a1, Col4a3, Col9a1, Colq, Copg1, Coq3, Coro2a, Cox4i2, Cox6b1, Cpa5, Cphx1, Cpne5, Crabp2, Creb5, Crxos, Cryba4, Crygc, Crygf, Csdc2, Csk, Cst7, Cstf2, Ctcfl, Ctxn1, Ctxn2, Cxcl10, Cxcr5, Cybb, Cym, Cyp17a1, Cyp2c29, Cyp2c55, Cyp2u1, Cyp4a32, D0Kist5, D16Ertd472e, D4Ertd58e, D5Ertd615e, D7Ertd807e, Dab1, Dact2, Dbr1, Dbx1, Dcaf12l2, Dclre1b, Dcpp3, Dcps, Dcst1, Ddx19a, Ddx43, Def8, Defa1, Defa-rs12, Defb15, Defb45, Dennd3, Dgcr2, Dgki, Dhcr7, Dhrs11, Dhx58, Dio3, Disc1, Disp2, Dlec1, Dlgap1, Dlx5, Dmpk, Dmrtc1c2, Dnah12, Dnah5, Dnah6, Dnai1, Dnajc11, Dnajc13, Dnajc17, Dnal1, Dpf1, Dph3, Dram1, Fam107a, Dse, Dtx2, Dtx3, Duox2, Duoxa1, Dusp13b, Dusp7, Dusp8, Dvl2 (PMID 25016146)
- DXErtd223e, Dyrk1b, Dzip1, Dzip1l, E2f4, Ear1, Ear6, Ece1, Edn1, Eef1a1, Efna2, Ehmt1, Eif2a, Eif4e2, Elane, Elavl4, Eldr, Elf3, Elf4, Adgre4, Eno1b, Enpp6, Epha7, Ephb6, Ephx3, Eprs1, Eral1, Eri3, Erich5, Erich6, Ermn, Erv3, Esrp1, Etv4, Exd1, Eya4, Faah, Fam131c, Fam161a, Fam163b, Fam178b, Fam184a, Fam217b, Fam219a, Fam234b, Fam25a, Fancd2os, Fanci, Fasl, Fat2, Fbxo17, Fbxw20, Fcgbp, Fcrl5, Ffar4, Fgd5, Fgf10, Fgf8, Fhip2b, Ficd, Fignl1, Fkbp15, Fkbp8, Flt3, Flt4, Fmnl1, Fmnl2, Fn3krp, Fntb, Foxd4, Foxf1, Foxi2, Foxi3, Foxo4, Foxp3, Foxp4, Foxred2, Fpgt, Fpr-rs6, Frmd3, Fryl, Fsip1, Fthl17a, Fus, Fuz, Gabra4, Gabrb1, Gabrg3, Gabrp, Gad1, Galc, Gapdhs, Gast, Gatad2b, Gbp10, Gbp8, Gcm2, Gdf3, Gdf5, Gdi1, Gdpd2, Gfi1b, Gfy, Ggn, Ghrh, Ghrhr, Gimap7, Gja10, Gjc3, Gkn1, Gli2, Glipr1l3, Gmppa, Gnao1, Golga7, Golt1a, Gp6, Gpc2, Gpc5, Gpc6, Gphb5, Gpr161, Gpr25, Gprc5b, Gps2, Grap2, Gria3, Grik5, Grin2b, Grm2, Grpel1, Gse1, Gstm3, Gstm7, Gsx1, Gsx2, Gulo, Gxylt2, Gzmk, Gzmm, H1f6, H2ap, H2-Eb2, H2-M11, H2-Oa, H2-Ob, Hacd4, Hamp2, Hat1, Havcr2 (PMID 25016146)
- Hcar1, Hcrt, Hecw1, Hes5, Hey2, Hhipl1, Hif3a, Hivep3, Hnf1a, Hnrnpl, Homer3, Hook1, Hoxb3, Hoxb8, Hoxc10, Hoxc11, Hpca, Hpcal1, Hpgds, Hrh1, Hrh4, Hs2st1, Hs3st3a1, Hsd11b2, Hsd17b14, Hsh2d, Hspa12a, Hspg2, Hyal6, Hyls1, Icos, Ido2, Ifi203, Ifi208, Ifit1bl1, Ifitm2, Ifna1, Ifna5, Igdcc3, Ighg1, Ighg3, Ighm, Igkv1-132, Igkv1-135, Igkv1-35, Igkv15-103, Igkv16-104, Igkv19-93, Igk-V21, Igkv3-1, Igkv3-10, Igkv3-12, Igkv3-2, Igkv3-4, Igkv3-7, Igkv4-50, Igkv4-79, Igkv4-86, Igkv5-39, Igkv8-27, Il13ra2, Il17d, Il21r, Il36a, Il7r, Ina, Inafm2, Inca1, Inha, Inhbe, Ins2, Iqck, Iqgap3, Iqsec3, Irx3os, Islr2, Ism1, Itga5, Itga8, Itgal, Itgb3bp, Itpripl2, Itsn1, Izumo1r, Jakmip1, Kash5, Kat2a, Kbtbd3, Kcna5, Kcnab3, Kcnc4, Kcne4, Kcnip3, Kcnj4, Kcnn3, Kctd13, Kctd14, Kctd18, Kctd3, Khsrp, Kif11, Kif17, Kif26a, Kif3c, Kif4, Kif9, Kifc1, Kifc5b, Kirrel3, Klhdc7a, Klhl1, Klhl15, Klk11, Klra9, Klrb1a, Klrb1f, Kmt2d, Kremen1, Krt73, Krt80, Krt86, Krt9, Krtap10-10, Krtap16-1, Krtap16-3, Krtap19-5, Krtap26-1, Krtap31-2, Krtap5-4, Krtap5-5, Krtap6-1, Krtap8-1, Kynu, Lacc1, Lag3, Lair1, Larp1, Lat2, Lax1, Lbh, Lce1a2, Lce1j, Ldb3, Leng8, Lfng, Lgals9, Lhb, Lhfpl5, Lhx3, Lhx4 (PMID 25016146)
- Lilra6, Limd2, Lin28a, Lin37, Lipo4, Loxl4, Lpar2, Lpar3, Lrrc10, Lrrc18, Lrrc2, Lrrc49, Lrrc55, Lrrtm1, Lrsam1, Lsamp, Lst1, Luc7l2, Ly6k, Ly9, Mad2l1, Maf, Mafa, Magel2, Mall, Manea, Map1a, Map1b, Map3k7cl, Map7d2, Mapk4, Mapkap1, Marchf10, Marcksl1, Mark2, Mast3, Mc3r, Mccc1os, Mcemp1, Mcf2l, Mcm8, Mcoln3, Mctp1, Meltf, Mettl17, Mgat4d, Micos10, Mipol1, Mir142hg, Mirg, Mlph, Mmp7, Mnd1, Mospd4, Mphosph10, Mpp2, Mpp3, Mptx1, Mras, Mrgprb4, Mro, Mroh2a, Ms4a1, Ms4a14, Ms4a4c, Msantd2, Msh4, Msrb3, Msx2, Mtcl2, Mtmr9, Muc13, Muc5ac, Mul1, Mybpc1, Mybpc2, Myh6, Mymk, Myo18a, Myo18b, Myo1e, Myoz1, Naa80, Naga, Naip6, Nalf2, Nanos3, Nars2, Nav2, Nav3, Nckap5l, Ncoa7, Ncs1, Ndc80, Ndst3, Necab2, Nefh, Neurod2, Neurog2, Nfasc, Nfic, Nfkbib, Nfxl1, Ngb, Ngf, Nhlh1, Nhlrc1, Nhsl2, Nkg7, Nkx2-5, Nkx3-1, Nlrp12, Nlrp3, Nmur2, Noct, Nova1, Nova2, Npb, Npcd, Npm1, Npnt, Nppa, Npvf, Nrg3os, Nron, Nrp1, Nrsn1, Nsun7, Ntng1, Nudt18, Nudt6, Nxf2, Nxnl1, Nyap2, Oas1d, Obi1, Ocm, Ocstamp, Ogfod1, Oog2, Ophn1, Oprl1, Or10ag57, Or10al6, Or10d1b, Or10g7, Or10p22, Or12e9, Or12j3, Or12j5 (PMID 25016146)
- Or13a24, Or13p3, Or14c45, Or14j7, Or1e31, Or1e36-ps1, Or1j10, Or1j11, Or2ag19, Or2h1, Or2j6, Or2r11, Or2r2, Or2t43, Or2t44, Or2v2, Or2w25, Or2y12, Or2y14, Or2y16, Or2z9, Or4a71, Or4a79, Or4d6, Or4f14b, Or4f14d, Or4g17, Or4k36, Or51a5, Or51aa5, Or51g2, Or52ae9, Or52e7, Or52n1, Or52z12, Or56b2, Or5ac25, Or5aq6, Or5aq7, Or5bw2, Or5d18, Or5d40, Or5d41, Or5d47, Or5h22, Or5m5, Or5m9b, Or5p50, Or5p56, Or5p58, Or5w1, Or6c217, Or6c5c, Or6c68, Or6c88, Or6y1, Or7e178, Or8b12i, Or8b42, Or8d6, Or8g18, Or8g52, Or8k16, Or8k31, Or8s16, Or8s8, Or9s14, Orly, Ost4, Otud1, Otud5, Ovch2, P2rx2, P2ry12, P4ha3, Pabir1, Pabir2, Pabpc5, Pacs1, Padi1, Paip1, Pak5, Palb2, Panct2, Pbk, Pbx4, Pcdh1, Pcdh7, Pcdh9, Pcdha9, Pcdhb12, Pcgf2, Pcid2, Pck2, Pcm1, Pcnp, Pcnx3, Pcsk1n, Pcsk2, Pcsk9, Pdcd1lg2, Pde1c, Pdk1, Pdyn, Pdzd9, Pdzrn4, Peak1, Pear1, Peg3, Per1, Pex19, Pex5l, Pfkl, Pglyrp1, Pglyrp3, Pgr, Phf12, Phf19, Phospho1, Phyhip, Pianp, Pibf1, Pigl, Pik3cd, Pik3ip1, Pip5kl1, Pitpnm2os1, Pklr, Pla2g2d, Plagl2, Platr25, Platr26, Plekhj1, Plekho2, Pllp, Plppr1, Plppr2, Plppr5, Pltp, Plxdc1, Plxna1, Plxna4, Pm20d1, Pms2, Pnkd, Pnldc1, Pnpla1, Pnrc1, Polq, Pou3f1 (PMID 25016146)
- Ppcdc, Ppfia2, Ppme1, Ppp1r3b, Ppp1r3e, Ppp1r7, Ppp2r1a, Ppp2r2b, Pprc1, Npy4r, Pramel13os, Rbl1, Prb1b, Prdm2, Prf1, Prkag1, Prkar2a, Prkce, Prkn, Prl3d1, Prrc2a, Prss27, Prss28, Prss37, Prss58, Psd4, Psme3, Ptchd1, Ptgr2, Ptk2b, Ptpn2, Ptpn7, Ptprcap, Pum2, Pvalb, Pycr3, Ifi209, Qtrt2, R3hdml, Rab10os, Rab11b, Rab3gap1, Rab44, Rab5c, Rad51ap2, Rad51c, Rad54l, Raet1e, Ramp1, Rap1a, Rap2b, Rapsn, Rarres2, Rasal1, Rasgrp4, Rasl11b, Rasl2-9, Rassf10, Raver1, Rbbp8nl, Rbl2, Rbm22, Rbm33, Rbp3, Rbpjl, Rccd1, Rdh12, Rdh19, Reep1, Reep2, Reps1, Rev1, Rfx2, Rgs6, Rgs7, Rgs7bp, Rhob, Rhoh, Rhox10, Rhox3a, Rhox8, Ring1, Riok1, Rita1, Rln3, Rnasek, Rnf123, Rnf224, Rorb, Rpl35a, Rps21, Rrp9, Rtl8a, Rtn4r, Rtn4rl2, Rtp2, Rwdd3, Rxfp3, Rxrg, S100a11-ps, S100a2, Sall4, Samsn1, Scd3, Scn11a, Scn3b, Scn8a, Scrt2, Sdc3, Sdk2, Sectm1b, Sel1l2, Selp, Sema4c, Sema4g, Senp1, Septin1, Septin5, Serinc4, Serpina3b, Serpina3h, Serpinb6d, Serpinb9e, Serpinb9f, Sez6l, Sgcd, Sgcg, Sgcz, Sh2d1a, Sh2d6, Sh3bp1, Sh3rf1, Shank1, Shank2, Shank3, Shoc2, Sidt1, Siglece, Ska3, Skint3, Skint7, Sla2, Slain1, Slamf6, Slc12a5, Slc12a7, Slc16a6, Slc1a6, Slc1a7, Slc20a2 (PMID 25016146)
- Slc22a15, Slc25a2, Slc25a25, Slc25a35, Slc25a5, Slc26a2, Slc26a6, Slc27a4, Slc28a2, Slc34a2, Slc38a1, Slc38a7, Slc44a4, Slc45a3, Slc4a4, Slc5a1, Slc5a10, Slc5a4a, Slc66a3, Slc6a1, Slc6a17, Slc6a18, Slc7a12, Slc8a2, Slco1c1, Slit1, Slitrk4, Smap2, Smim24, Smn1, Smok3b, Smyd3, Sncg, Snhg17, Snrpn, Snx31, Snx33, Snx9, Sohlh1, Sohlh2, Sorcs1, Sort1, Sost, Sox13, Sox9, Sp110, Sp140, Sp4, Sp6, Sp8, Spag4, Spag7, Spata17, Spata18, Spata25, Spata31, Spata31d1b, Spata31f1b, Speer4d, Speer5-ps1, Speer8-ps1, Spib, Spint2, Spire2, Sppl2c, Srd5a1, Srebf2, Srgap1, Srgap2, Srpk1, Ssc4d, Ssrp1, Sstr5, Ssu72, St8sia2, Stab2, Stfa2, Stk32b, Stmn2, Ston1, Stpg1, Strm, Suco, Sun5, Suv39h2, Sva, Synj2, Synm, Synpo, Syt10, Syt13, Syt3, Syt6, Szrd1, Taco1os, Taf1a, Taf3, Taok2, Tas2r109, Tas2r113, Tas2r118, Tbc1d22b, Tbc1d31, Tbc1d9, Tbx6, Tceal1, Tcf7, Tcf7l1, Tcl1b4, Tcp11, Tcra, Tcstv6a, Tdh, Tdp1, Tdpoz2, Teddm1a, Teddm2, Tenm1, Tenm4, Tesk2, Tet3, Tex19.2, Tex26, Tex36, Tfap2a, Tfe3, Tfpt, Tgfa, Tgfbrap1, Tgif2, Tgif2lx1, Tgif2lx2, Tgm3, 1700020L13Rik, Them6, Thnsl2, Thpo, Tiam1, Tie1, Tigd4, Tigd5, Tkfc, Tlk1, Tlr11, Tlr3, Tlr7, Tm4sf5, Tma7-ps, Tmc8, Tmem106c (PMID 25016146)
- Tmem108, Tmem138, Tmem150b, Tmem150c, Tmem225, Tmem232, Tmem44, Tmem51os1, Tmem59l, Tmem86b, Tmem89, Tmem91, Tmod1, Tmod2, Tmt1a3, Tnfrsf13c, Tnfsf12, Tnnc2, Tomm6, Top2a, Tpsb2, Tpx2, Trabd2b, Ift54, Trav16d-dv11, Trav3-3, Trav3-4, Trav6d-5, Trhr, Trib1, Trim3, Trim30b, Trim30c, Trim40, Trim43b, Trim6, Trim71, Trmt61a, Trp53, Trp53bp2, Trp73, Trpc2, Trpm1, Tsc22d1, Tsga8, Tspyl5, Tst, Ttll6, Ttyh3, Tuba3a, Tuba3b, Tubb3, Tulp1, Tulp2, Twist1, Txndc9, Tyms, U90926, Ubap2l, Ubl7, Ubqln2, Ugt2a1, Uimc1, Ulk3, Unc13d, Unc45bos, Upf1, Ush1g, Usp17lc, Usp17ld, Usp43, Usp49, Usp54, Usp8, Utf1, Vamp2, Vangl2, Vat1, Vax2, Vmn1r151, Vmn1r195, Vmn1r212, Vmn1r25, Vmn1r26, Vmn1r45, Vmn1r63, Vmn1r70, Vmn1r81, Vmn1r87, Vmn2r111, Vmn2r121, Vmn2r3, Vmn2r4, Vmn2r58, Vmn2r65, Vmn2r85, Vmn2r88, Vsig10l, Vsx1, Wdfy1, Wdr45, Wdr54, Wfdc13, Wfdc8, Wnt1, Wnt16, Wwox, Xdh, Xlr, Xpnpep2, Ybx2, Ylpm1, Ypel1, Ywhaz, Yy2, Zbtb38, Zbtb39, Zbtb46, Zbtb7c, Zc3h7b, Zcchc13, Zcchc14, Zcchc18, Zdhhc23, Zdhhc9, Zeb2, Zeb2os, Zfand6, Zfhx2, Zfp207, Zfp267, Zfp36, Zfp366, Zfp36l3, Zfp37, Zfp395, Zfp423, Zfp516, Zfp518a, Zfp560, Zfp57, Zfp58, Zfp583, Zfp609, Zfp646, Zfp652os, Zfp689, Zfp69, Zfp759, Zfp791 (PMID 25016146)
- Zfp850, Zfp874b, Zfp92, Zfp940, Zfr, Zfyve28, Zg16, Zgrf1, Zim3, Zmynd11, Znhit1, Zp3, Zscan4c, Zwilch (PMID 25016146)
- Abat, Abcb1a, Abhd6, Abtb2, Acaa2, Acadm, Acat1, Acot2, Acot7, Acsl6, Acss1, Acta2, Actn2, Actn4, Adamts5, Adcy4, Adcy7, Adgra2, Adgre5, Adgrl1, Adgrl2, Adprhl1, Aebp1, Afap1l2, Aig1, Ajuba, Akap1, Akap11, Akap12, Akap6, Alad, Aldh1a2, Aldh3a1, Amhr2, Ampd3, Angptl7, Ankrd2, Ano6, Antxr1, Anxa2, Apln, Aplnr, Arhgap20, Arhgap24, Arhgef10l, Arhgef15, Arhgef7, Arid2, Arl4d, Armcx2, Art5, Asb10, Asb15, Aspa, Atp1a1, Atp1b1, Atp2a2, Baz1a, Bbc3, Bcam, Bcl6b, Bcl7c, Bdh1, Bgn, Bhlhe40, Bhmt, Blnk, Bmper, Btg2, Btg4, C1qtnf4, Cadm1, Cadm4, Calm2, Camk2n1, Camta1, Capg, Ca2, Ca3, Casp4, Casp6, Casp8, Casq2, Cav2, Cavin1, Cavin3, Ccdc122, Ccdc3, Ccdc50, Ccdc66, Ccn2, Ccn3, Ccn4, Ccnd1, Ccser2, Cd200, Cd248, Cd34, Cd44, Cd9, Cd93, Cdc42ep1, Cdc42ep2, Cdh11, Cdh4, Cdk1, Cdk19, Cenpa, Cenpx, Cep85, Cfap20, Cfl1, Chad, Chrna1, Chsy1, Cilp, Cilp2, Cisd2, Cks1b, Cldn1, Clec11a, Clic1, Cnn1, Cnn2, Cnn3, Cntf, Cntnap2, Col11a1, Col11a2, Col15a1, Col16a1, Col1a1, Col1a2, Col22a1, Col5a1, Col5a3, Col6a2, Col8a1, Col8a2, Comp, Copz2, Coq10b, Coq7, Coq8a, Cpeb3, Cpt1b, Cpxm2, Cr1l, Creld2, Crip1 (PMID 18042831)
- Crip3, Crispld2, Crtap, Crym, Csnk1e, Csrp1, Csrp2, Csrp3, Ctbp2, Ctdspl2, Ctf1, Ctnnal1, Cxcl12, Cxxc5, Cyfip2, Cyp3a44, Cytl1, D17H6S56E-5, Dach2, Dapk2, Dchs1, Ddah2, Ddi2, Ddit3, Ddx56, Dennd2b, Dhrs4, Dlg4, Dll1, Dll4, Dnajb1, Dnase1, Dock4, Dot1l, Drp2, Dsel, Dusp10, Dusp14, Dusp18, Ebp, Ecm2, Efhd1, Efna1, Egfl7, Egln3, Egr1, Eif4a1, Elf1, Elk3, Eln, Elovl1, Emcn, Eml1, Eml3, Emp1, Emp3, Enox2, Esam, Esrrg, Ets1, Ext1, Extl1, Ezr, F11r, F2r, Fa2h, Fam3c, Fbln2, Fbn1, Fbp2, Fbxl16, Fgf1, Fgfbp1, Fhl1, Fhl2, Fkbp10, Fkbp14, Fkbp2, Fli1, Flnb, Fmnl3, Fmod, Fnbp1l, Fndc5, Fnip1, Frzb, Fstl1, Fxyd3, Fxyd6, Fzd1, Fzd7, Fzd9, G0s2, Gab1, Gamt, Gas2, Gatm, Gdf10, Gfod1, Gimap4, Gimap6, Gimap8, Gja4, Gjc1, Glt28d2, Gmpr2, Gnb4, Gng11, Golm1, Gpc4, Gpm6a, Gpr153, Gpr155, Grb14, Grtp1, Gucy1b1, H19, H2ac25, H4c8, Haghl, Hdac6, Hes1, Hes6, Heyl, Hhex, Higd1b, Hint2, Hipk3, Hlf, Hlx, Hmgn1, Hmgn3, Homer2, Hopx, Hoxa10, Hoxa11, Hoxa13, Hoxd10, Hoxd8, Hoxd9, Hpn, Hs3st5, Hsd17b8, Hsdl2, Icam2, Id1, Id2, Id3, Id4, Idh2 (PMID 18042831)
- Ier2, Ier3, Ift27, Ift70b, Iigp1, Il15, Impa2, Ing2, Inpp1, Ints6l, Islr, Itga6, Itgb4, Itgb8, Itpkb, Itpr3, Jam3, Jup, Kank4, Kcnj8, Kcnma1, Kctd12b, Kctd2, Kdelr3, Kdr, Kera, Khdrbs3, Kif1c, Kif21a, Kitl, Klf2, Klf5, Klhl4, Klhl6, Klk8, Krt10, Kyat1, Lama4, Lancl2, Ldhb, Ldlrad3, Lgals4, Lgals6, Lgi1, Lmo1, Lmo4, Lmod2, Lpar1, Lrrc38, Lrrc52, Lrrn1, Lsm3, Lsp1, Ltbp4, Lurap1l, Lxn, Lynx1, Lysmd3, Mag, Maged1, Maged2, Magix, Mal, Mamdc2, Manf, Map3k1, Map4k3, Matn2, Mb, Mbp, Mcam, Mcm4, Mcu, Med16, Meox1, Meox2, Mepce, Mest, Mettl15, Mfap4, Mfap5, Mfge8, Mib1, Mier3, Mki67, Mlycd, Mmp15, Moxd1, Mpv17, Mpz, Mr1, Mrm3, Mrpl12, Msmo1, Msn, Mss51, Mterf2, Mtus1, Musk, Mvp, Mxi1, Mxra8, Myct1, Myh10, Myh11, Myh14, Myh2, Myh3, Myh7, Myl2, Myl3, Myl4, Myl9, Mylk, Myo5c, Myom3, Myoz2, Nbl1, Nceh1, Ndrg1, Ndrg4, Nedd9, Neto2, Nherf2, Niban1, Nid2, Nin, Nlrp9c, Nme1, Nmrk2, Nnt, Notch3, Nqo1, Nrap, Nrarp, Nrn1, Nucb2, Nudt14, Nudt7, Nup133, Nvl, Oaf, Olfml2b, Olfml3, Omd, Or11h4, Otub2, P2rx5, P2ry2, Pak1 (PMID 18042831)
- Pald1, Palmd, Pals1, Papss1, Parp8, Pcdh19, Pcolce, Pcp4l1, Pcyt2, Pde4b, Pde7a, Pdgfrl, Pdlim1, Pdlim4, Pea15a, Pecam1, Peli2, Perp, Pgm5, Pgpep1, Phyhd1, Pip5k1a, Pitpna, Pla2g12a, Pla2g5, Plaat1, Plat, Plekha4, Plekhg2, Plekhg3, Plekhh3, Plin3, Plk2, Pln, Plp1, Pls3, Plscr4, Pmp2, Pmp22, Pxmp2, Podxl, Pola2, Pon3, Popdc1, Ppargc1a, Ppib, Ppp1r13b, Ppp1r14a, Ppp1r1a, Ppp1r27, Ppp1r3d, Prdx4, Prepl, Prkg1, Prnd, Prom1, Prrx1, Prx, Ptgdr, Ptgis, Pthlh, Ptpn12, Ptpn3, Ptpre, Ptprg, Ptprr, Pwwp3b, Pycr1, Qki, Rab11fip5, Rab15, Rac3, Ralb, Ramp2, Raph1, Rarb, Rasd2, Rasip1, Rassf3, Rbm12b1, Rbmx, Rbp1, Rbpms, Rcn1, Rcn3, Rdh13, Reln, Rfwd3, Rgs4, Rgs5, Rhbdl1, Rhobtb1, Ric8b, Rmnd1, Rmnd5a, Rnd3, Rnf213, Rpa3, Rpap3, Rrbp1, Rrm2, Rufy1, Runx1t1, S100a4, S1pr3, Sacm1l, Samd4, Scara3, Scarf1, Scube2, Scx, Sds, Sec23b, Sec24d, Sec61b, Selenom, Sema3b, Serinc5, Sertad1, Sertad2, Sertad4, Sfrp5, Sh3rf2, She, Shroom4, Sim2, Sirt3, Six4, Slbp, Slc12a4, Slc16a1, Slc25a17, Slc25a30, Slc25a33, Slc25a34, Slc2a1, Slc35e1, Slc38a3, Slc39a10, Slc41a1, Slc41a2, Slc45a4, Slc66a2, Slc8a3, Sln, Smpdl3b, Smtnl1, Snai2, Snai3, Snca, Snhg8 (PMID 18042831)
- Snx1, Snx4, Socs5, Sorcs2, Sox18, Sox7, Sparc, Sparcl1, Specc1, Spon1, Spp1, Spry1, Sptbn1, Srgn, St8sia6, Stard7, Stat5b, Stk10, Susd2, Svbp, Synpo2l, Tada2a, Tagln, Tagln2, Tamalin, Tanc1, Tbc1d8, Tbc1d8b, Tceal8, Tcf15, Tecta, Tekt1, Tenm3, Tfcp2l1, Tgds, Tgfb1, Tgfb1i1, Tgfb2, Thbs3, Thbs4, Thyn1, Timm10, Timm9, Timp1, Tjp1, Tln2, Tm4sf1, Tm6sf1, Tmem25, Tmem42, Tmem47, Tmem80, Tmem86a, Tmem88, Tmem98, Tmod3, Tmsb4x, Tmtc4, Tnc, Tnfaip3, Tnmd, Tnnc1, Tnni1, Tnnt1, Tpm1, Tpm4, Tpst1, Trak1, Tram1, Trib2, Trim13, Trpc3, Trpm4, Tshz1, Tspan2, Tspan6, Ttc23, Ttc9, Tubb2a, Tubb6, Tyw3, Uaca, Uap1l1, Ube2t, Uchl1, Ugt8a, Ung, Vamp4, Vamp8, Vezt, Vgll2, Vim, Vit, Vps72, Vtn, Vwa1, Vwf, Wbp1, Wdr20, Wfs1, Wif1, Wnt4, Wsb1, Wsb2, Xpr1, Yrdc, Zc3h6, Zcchc3, Zfp11, Zfp280b, Zfp280c, Zfp46, Zfp52, Zfp672, Zfp703, Zfp715, Zfp775, Zfp784, Zfp9, Zfp94, Zic1 (PMID 18042831)
- Abcd4, Abhd13, Acad11, Acot3, Acsm3, Acsm5, Adap2, Adcy6, Adgrg2, Adss1, Afg3l2, Agt, Aifm2, Ak2, Ak4, Akap8, Akr1c6, Alas1, Amn1, Ankrd12, Ankrd17, Ankrd28, Anpep, Aox3, Apoa5, Apol7a, Aptx, Aqp11, Aqp4, Arhgap21, Arih2, Arsa, Asl, Atg16l1, Atl2, Atp11c, Atp6v1e1, Atxn10, Bnip3, Brcc3, Btf3l4, C8a, Ca5a, Ca8, Ccne1, Cep63, Ces1f, CES3, Cfhr1, Chchd10, Chn2, Clec2h, Clmn, Cln8, Clu, Cnmd, Cobll1, Cry2, Ctsh, Cyp27a1, Cyp2c23, Cyp2c37, Cyp2d10, Cyp2d26, Cyp3a25, Cyp4a31, Cyp7a1, D1Ertd507e, Dbp, Dcaf11, Dcun1d3, Ddx5, Dhfr, Dlx4, Dnaja2, Dnajb6, Dock9, Dpys, Dsc2, Dsg2, Eeig1, Efhd2, Eif1, Eif1ax, Eif4ebp2, Enho, Enpp2, Entrep1, Epb41, Ephx2, Erc1, Esr1, F5, Fam107a, Fam107b, Fance, Fbxl4, Fcgrt, Fech, Fkbp5, Fmo5, Fn3k, Foxa3, Foxo1, Foxp2, Gabpa, Gba2, Gda, Gfus, Gna12, Gne, Gpat4, Gpd1l, Gpr61, Gpt2, Gstt2, Gtf2h1, Guk1, Hagh, Hc, Herpud1, Hnrnpk, Hs6st1, Hsd11b1, Hsd17b11, Huwe1, Idh3a, Igfals, Igfbp2, Igfbp4, Il12rb1, Il1rap, Il6ra, Ildr2, Inf2, Insr, Ipmk, Ipo5, Iqgap2, Isy1, Itga4, Itih4, Itpripl1, Kcnk5, Kcnn2, Klf1, Klf13, Klhl11, Kng1, Krt5 (PMID 19467301)
- Lima1, Lin7a, Lipg, Lmbrd1, Lrit2, Maco1, Man2a1, Maob, Map2k2, Map2k6, Mapk14, Marchf2, Marchf5, Marveld1, Masp1, Mat1a, Mbl2, Mcm9, Mfsd2a, Mia2, Mia3, Mmd, Morc3, Mpc1, Mpc2, Mpzl2, Mrpl19, Mrpl55, Msrb1, Mug3-ps, N4bp2l1, Nampt, Nanp, Narf, Nat8f2, Ndfip1, Ndufa7, Nfix, Ngef, Nherf1, Nhlrc2, Nln, Nmd3, Nmrk1, Nox4, Npr2, Nr1d2, Nr1i2, Nrep, Nrg4, Osbpl1a, Osbpl2, P2ry1, Pa2g4, Pah, Paqr7, Parp16, Pck1, Pcsk4, Pde4dip, Pdxk, Per2, Per3, Pex11a, Pex26, Pex6, Phf14, Phyh, Pigr, Pik3r1, Pitpnc1, Pmpcb, Pnpla2, Poc1a, Polr2b, Por, Ppp2r5e, Prlr, Prodh2, Prpf8, Psenen, Psme4, Ptdss1, Ptdss2, Qars1, Qpct, Rab43, Rabgap1l, Rdh9, Rfk, Rgs16, Riok2, Rnase4, Rtel1, Rxra, S1pr5, Sardh, Sbf2, Scamp1, Scarb2, Sdr16c6, Serpina3m, Serpind1, Serping1, Setd4, Shb, Slc12a6, Slc16a10, Slc16a12, Slc1a2, Slc22a5, Slc25a13, Slc25a32, Slc25a47, Slc25a51, Slc27a2, Slc27a5, Slc2a9, Slc31a1, Slc38a2, Slc38a4, Slc39a14, Slc39a3, Slc5a6, Slc6a9, Slc7a2, Slco1b2, Smad9, Smpd2, Sord, Spry4, St3gal5, Stard5, Suclg1, Sulf2, Surf1, Sycp3, Syde2, Syngr2, Tef, Tex261, Themis, Tk1, Tm9sf2, Tmc7, Tmem106b, Tmem134, Tmem183a, Tmem63b, Tmprss6 (PMID 19467301)
- Tmtc2, Cnot12, Tor1a, Tor1b, Tox4, Trim24, Trp53i13, Trpm7, Tsku, Tspan4, Ttc39b, Ttc7, Txnip, Ubac1, Ube2j2, Ube2r2, Ubtf, Ugt2a3, Ugt3a1, Umod, Uqcc1, Uri1, Usf2, Usp2, Usp4, Vps13d, Wee1, Yme1l1, Zap70, Zbtb44, Zfand2b, Zfp622, Zyg11b (PMID 19467301)
- Ablim1, Acadsb, Acbd5, Acot9, Acsl5, Actr2, Adamts1, Anapc4, Anxa1, App, Arhgap5, Arhgef12, Arl1, Arl8b, Arpp19, Atp6v1a, Atp6v1h, Atrnl1, Bbs2, Braf, Bzw1, C1galt1, Cab39l, Calm1, Canx, Capn7, Casp12, Cav1, Ccar1, Ccng1, Ccpg1, Cdc73, Cdkl2, Chd9, Clic4, Clip1, Cltc, Cnot1, Copb2, Copg2, Creb3l2, Csde1, Ctnna1, Ctnnb1, Cul1, Cul3, Cxadr, Cyp4v3, Ddx3x, Dmxl2, Dnajc10, Dpp4, Dr1, Dync1i2, Edem1, Efna5, Eif4g2, Eif5, Ell2, Eps15, Ermp1, Fam199x, Far1, Fbxl3, Fbxl5, Fermt2, Fmr1, Fndc3b, Frmd4b, G3bp2, Gdi2, Ggps1, Gls, Gmfb, Hif1a, Hmgcs1, Hsp90aa1, Hspa9, Igf1, Igfbp5, Ipo11, Itgav, Itgb1, Itpr2, Ivns1abp, Kif5b, Klf6, Klhl9, Kpna3, Kpnb1, Lamp2, Large1, Lias, Lin7c, Lrrfip1, Map1lc3b, Marchf6, Mbnl1, Mbnl2, Mmut, Mospd1, Mtmr6, Mycbp2, Nap1l1, Nucleolin, Nedd4, Nek7, Nfatc3, Nid1, Npr3, Nr3c1, Opa1, Osbpl8, Pafah1b1, Pakap, Pank3, Parva, Pcyox1, Pcyt1a, Phip, Pik3ca, Pkp2, Pkp4, Plekha1, Ppfibp1, Ppm1b, Ppp1cb, Ppp3ca, Ppp3cb, Prkd3, Prpf40a, Prps1, Ptbp3, Pten, Ptp4a1, Ptp4a2, Ptpn11, Rab11a, Rab14, Rab23, Rala, Rapgef5, Rbms1, Rbpj, Rdx, Rnf13, Rnf139, Rnf14, Rnf141, Rnf19a (PMID 19030233)
- Rnf2, Rnf6, Rras2, Rsu1, Ryk, Scoc, Sdcbp, Sdha, Sec62, Sec63, Sema3c, Septin2, Serinc1, Serpinb6a, Sestd1, Sgpp1, Sh3bgrl, Sh3glb1, Sipa1l1, Skp1, Slc1a3, Slc39a8, Smarca2, Sorbs1, Srp72, Ssr3, St3gal6, Stim2, Stx17, Stx3, Sucla2, Tcea1, Tmed7, Ube2d2a, Ube2d3, Usp46, Usp47, Usp48, Usp9x, Vcl, Vldlr, Wasl, Wdr26, Wwp1, Wwtr1, Ywhab, Zdhhc2, Zhx1, Znrf2 (PMID 19030233)
- Abi3, Acnat2, Acot10, Actb, Adamts2, Anxa3, Anxa5, Arhgap25, Arl11, Atf3, Axl, Bicc1, C1qb, C1qc, Cbr3, Ccdc120, Ccdc80, Ccl4, Cd14, Cd207, Cd52, Cd53, Cd68, Cd74, Cdkn1a, Chac1, Cidea, Cidec, Cish, Ckb, Clec7a, Col4a1, Col6a1, Coro1a, Cotl1, Cpxm1, Cstb, Ctps1, Cxcl1, Cxcl16, Cyba, Cyp2b9, Cytip, Dbndd2, Dcn, Dpt, Ear10, Ear12, Ear2, Ear4, Ehd4, Enc1, Endod1, Entpd2, Ephb2, Evi2a, Fblim1, Fcer1g, Fcgr3, Fcgr4, Fxyd5, Gas6, Gja1, Gngt2, Gpc1, Gpnmb, Gsta1, H2-Aa, H2-Ab1, H2ac10, H2ac12, H2ac15, H2ac22, H2ac23, H2ac7, H2-DMa, H2-DMb1, H2-Eb1, H2-M2, Haus8, Hba-a1, Hexb, Hk2, Hspb1, Icam1, Ifi27, Ifi27l2b, Ifi30, Il1rn, Jpt1, Krt18, Krt23, Krt8, Laptm5, Lcn2, Lgals1, Lgals3, Lgmn, Loxl1, Lum, Ly6d, Ly86, Lyz2, Mcm6, Mgp, Mir1224, Mir130b, Mir132, Mir146b, Mir149, Mir155, Mir181b-1, Mir199b, Mir200b, Mir205, Mir212, Mir214, Mir223, MIR301A, Mir342, Mir34a, Mir429, Mir542, Mmp12, Mmp13, Ms4a6d, Ms4a7, Mt1, Mtmr11, Myo1f, Myo9b, Nckap1l, Ntrk2, Nupr1, Oas1g, Oasl2, Orm2, Osbpl3, P2ry14, P2ry6, Pacrg, Pip4k2a, Plac8, Plin4, Plk3, Plscr1, Ppic, Ppl, Rab8b, Rassf4 (PMID 22609946)
- Renbp, Rgs1, Rgs10, Rhbdf1, S100a11, S100a6, S100a9, Saa1, Saa2, Saa3, Samd9l, Sdcbp2, Serpina3g, Serpina3n, Sh3bgrl3, Sirpa, Sirpb1a, Sla, Slamf9, Slc11a1, Slc13a3, Slc15a3, Slc39a4, Slc6a8, Slpi, Smpd3, Spink1, Sprr1a, Srxn1, Tes, Tgfbr2, Tgm2, Thbs2, Tlr2, Tmem176b, Tmem43, Tmem45b, Tmsb10, Tnfrsf12a, Tpd52, Trem2, Ttc39a, Tubb2b, Tyrobp, Ubd, Uhrf1, Wfdc2 (PMID 22609946)
- Aatk, Abcb9, Abcc3, Abhd2, Acaa1b, Acer2, Acot11, Acot4, Acot6, Acss3, Acyp2, Adam11, Adamts9, Adgrv1, Adora1, Gpat3, Airn, Alpl, Aox1, Arhgap22, Arhgap44, Armcx4, Arrdc3, Atp8b5, Awat2, Bhlhb9, Blvrb, Ccdc148, Ccr1, Ccr2, Cdk6, Cers6, Cfap54, Cfap69, Chchd6, Chd1l, Chpt1, Chst11, Ciart, Clstn3, Cntnap1, Col12a1, Col5a2, Crat, Crybg2, Csad, Ctcflos, Ctla2a, Ctse, Cx3cr1, Cyp2a22, Cyp2a4, Cyp2c38, Cyp2c39, Cyp3a11, Cyp3a59, Ddias, Dio1, Dnmbp, Dop1b, Dync2li1, Eda, Eda2r, Egf, Egr2, Entpd5, Ephx1, Fam13a, Sack1a, Fbxo40, Fcor, Fgf9, Fitm1, Fitm2, Flacc1, Fsd2, Gadd45a, Gal3st1, Glt1d1, Gnai1, Golm2, Gramd1b, Gss, Gsta4, Gstm1, Hba-a2, Hbb-bt, Hhipl2, Hr, Hycc1, Igf1os, Il15ra, Ipcef1, Kbtbd11, Kctd17, Limk1, Loxl2, Lrp4, Lrrc14b, Lrrc39, Mab21l3, Map3k15, Map3k6, Mapre3, Mfap3l, Mgst3, Mrgprb11-ps, Mthfd1l, Mup-ps12, Mup-ps14, Mup-ps4, Mybl1, Myc, Myo5a, Ncf1, Nipa1, Nr1d1, Nt5e, Orm3, Pde4d, Pde5a, Pdlim2, Pdzrn3, Peds1, Phldb1, Pim1, Pla2g7, Proca1, Prune1, Ptges, Rapgef4, Rcan1, Rec114, Rnf186, Rufy4, Runx1, Satb1, Sbk1, Sema5b, Serinc2, Sfmbt2, Sgms1, Sh3bgrl2, Sh3pxd2b, Shisa2, Slc13a4, Slc16a13, Slc16a5, Slc16a7, Slc1a4 (PMID 30120929)
- Slc22a27, Slc22a29, Slc22a3, Slc25a10, Slc6a16, Smarca4, Snhg18, Sox6os, Sptlc3, Stap1, Stk39, Syt12, Tafa5, Tdrp, Tlr12, Tlr5, Tm4sf20, Tmem120a, Tmem154, Tmem237, Tnfrsf19, Tnfrsf23, Tpm2, Traf1, Treh, Unc119, Vcan, Wdr93, Wipf3, Chchd2l2, Zfp872, Zfp992 (PMID 30120929)
- Arg2, Asf1b, B3galt2, Cenph, Cenpp, Cenpq, Ces2b, Clhc1, Cntn3, Creb3l3, Cst6, Dhrs9, Duoxa2, Enpep, Ercc6l, Esco2, Fam111a, Fer1l4, Gcg, Ggt1, Gpx2, H1f1, H1f4, H1f5, H2ac13, H2ac14-ps, H2ac4, H2bc11, H2bc12, H2bc13, H2bc14, H2bc15, H2bc18, H2bc22, H2bc3, H2bc6, H2bc7, H2bc8, H2bc9, H3c1, H3c10, H3c11, H3c2, H3c4, H3c7, H3c8, H4c11, H4c12, H4c6, H2ac6, H2ac10, H4c1, Hspa2, Lama3, Lpo, Lyz1, Marchf3, Mastl, Melk, Ncapg2, Nlrc3, Nmral1, Nuf2, Oip5, Pclaf, Pfkfb3, Rad51ap1, Rpl23a, Shcbp1, Ska1, Slc30a10, Slc4a11, Slc51a, Smc2, Spc24, Spc25, Steap1, Stx19, Thbd, Tnxb, Trf, Trip13 (PMID 29346762)
- Acox2, Aqp7, Arsg, Bbox1, Bmp1, Cck, Ccl28, Ccl5, Ceacam10, Cgref1, Ctsw, Cxcl9, Ddah1, Fabp6, Fam3d, Gsta2, Gsta3, Gzma, H2-Q10, Igfbp3, Igfbp7, Jchain, Lamb3, Lect2, Ltc4s, Mcm2, Mif, Nr0b2, Nr1h2, Nr1h4, Pmm1, Pparg, Pramel29, Srgn, Pyy, Rab30, Rbp2, Slc51b, Slc6a3, Tm4sf4, Ttr, Ugt2b5 (PMID 18457598)
- Abcb4, Abcg2, Acaa1a, Acad9, Acox1, Aldh3a2, Apoa4, Apoc2, C1qa, Casp9, Cd5l, Cd63, Cd81, Cdh5, Cfp, Cpt1a, Cryz, Cst3, Ctss, Decr1, Ear3, Ehhadh, Fabp2, Hmgcs2, Iqgap1, Litaf, Lpl, Mpeg1, Pgrmc2, Pkm, Plin2, Rhou, Rtn4, S100a10, Serpina12, Slc25a20, Srebf1, Tubb5, Vnn1 (PMID 15238619)
- Acaa1a, Acadl, Acads, Acadvl, Acot1, Acot8, Acsl1, Angptl4, Cd36, Cpl2, Crot, Cyp4a10, Cyp4a14, Decr2, Ech1, Eci1, Elovl3, Fabp1, Fabp3, Fabp4, Fads2, Gk, Gpd1, Gpd2, Hadh, Hadha, Hadhb, Hmgcl, Me1, Mgll, Mttp, Pdk4, Ppara, Scd1, Ucp2 (PMID 16357043)
- B3glct, B3gnt3, B4galt5, B4galt6, Chpf, Colgalt1, Csgalnact1, Csgalnact2, Dpy19l1, Extl3, Fkrp, Fut7, Galnt15, Galnt16, Galnt9, Gbgt1, Gcnt2, Gnptab, Gnptg, Has1, Hexa, Mfng, Mgat4a, Mgat4b, Mgat5, Nagpa, Pofut1, Pofut2, St8sia4, Xylt1 (PMID 28031460)
- Ace, Afg2a, Akr1b1, Avp, Cd24a, Cort, Cp, Gmeb1, Hspa12b, Ifitm3, Kctd6, Ngp, Plxnc1, Pmch, Prim1, Prim2, Rgs11, S100a8, Tnik (PMID 18503570)
- Mir210, Mir21a, Mir383, Mir433, Mir467c, Mir5119, Mir541, Mir6373, Mir6395, Mir6412, Mir678, Mir6904, Mir6976, Mir7678, Mir8112 (PMID 29844565)
- Ccl3, Il2rg, Il4, Jak1, Lck, Stat6, Syk, Tlr4, Tlr6, Tlr8 (PMID 23409006)
- Actg2, Col3a1, Hmox1, Il6, Mmp2, Nos2, Timp2 (PMID 18296743)
- Bhlhe41, Ctxn3, Gpx5, Grem2, Lcn8, Mfsd2a, Prok1 (PMID 32780721)
- Acaca, Dgat2, Fasn, Gpam, Nr1h3, Ppargc1b (PMID 17932310)
- Agap2, Mir466i, Mir466j, Mir762, Ntn1, Unc5b (PMID 30910812)
- Abca1, Abcg8, Dgat1, Nr1i3, Ugt1a1 (PMID 23756648)
- Casp1, Ifng, Myd88, Nfkb1, Pycard (PMID 33265944)
- Dusp1, Fos, Hspa1a, Hspa1b, Jun (PMID 37217659)
- Mettl14, Mettl3, Ythdc1, Ythdf2, Ythdf3 (PMID 36084736)
- Abcc2, Serpine1, Slc16a2, Sult1b1 (PMID 32745781)
- Abcg5, Aldh1b1, Fdft1, Vcam1 (PMID 22447684)
- Ccr5, Ces1d, Il1r1, Stat1 (PMID 34303773)
- Clec10a, Il10, Itgax, Mrc1 (PMID 23390531)
- Gata4, Mef2c, MHC, Slc30a1 (PMID 34875320)
- Adgre1, Ccl2, Cnr2 (PMID 19513120)
- Cnr1, Gpld1, Lipe (PMID 20110567)
- Fbxo32, Tnfrsf9, Trim63 (PMID 25614714)
- Fga, Fgb, Fgg (PMID 30019168)
- Gbp2, Ggta1, Steap4 (PMID 34742682)
- Gsk3b, Ptgs2, Rela (PMID 24812660)
- Adipoq, Slc2a4 (PMID 22384078)
- Aif1, Ido1 (PMID 35863473)
- Akt1, Mir184 (PMID 23954404)
- Atg4b, Gabarap (PMID 30097599)
- Bcat2, Kcnc3 (PMID 36460224)
- Cebpa, Vegfa (PMID 19297423)
- Csf1, Csf2 (PMID 29197120)
- Dnm1l, Fbp1 (PMID 29650965)
- Iba1, Ide (PMID 36566969)
- Il2, Ldlr (PMID 34426332)
- Lepr, Socs3 (PMID 22276206)
- Mir497, Snhg14 (PMID 37009739)
- Mlxipl, Mogat1 (PMID 27713108)
- Nfe2l2, Thra (PMID 27260466)
- Retn, Rhbdf2 (PMID 32768577)
- Acly (PMID 22105644)
- Ahr (PMID 19750107)
- Arg1 (PMID 32949586)
- CCL13 (PMID 24465016)
- Cpt2 (PMID 31408376)
- Cs (PMID 35679966)
- Cxcl2 (PMID 22841818)
- Cyp1a1 (PMID 29177473)
- Cyp2a5 (PMID 28555106)
- Cyp2b10 (PMID 29523931)
- Des (PMID 24508291)
- Fas (PMID 21971952)
- Fgf15 (PMID 28673684)
- Fgf21 (PMID 30382123)
- G6pc1 (PMID 22198281)
- Gfap (PMID 33254826)
- Hmgcr (PMID 18292748)
- Il1a (PMID 30713255)
- Il1b (PMID 20412841)
- Il6st (PMID 29669109)
- Irs1 (PMID 24398136)
- Lep (PMID 12177191)
- Lrp1 (PMID 20435547)
- Mapk1 (PMID 36828244)
- Mir130a (PMID 28242765)
- Mir141 (PMID 26548909)
- Mmp9 (PMID 21611899)
- Mt2 (PMID 28283972)
- Mtor (PMID 24025686)
- Nox1 (PMID 31299271)
- Ocln (PMID 35390440)
- Scarb1 (PMID 22540009)
- Scd1 (PMID 29704577)
- Slc10a1 (PMID 29382564)
- Smad3 (PMID 33779332)
- Sod2 (PMID 24475187)
- Sts (PMID 24497646)
- Tnf (PMID 12554792)
- Ucp3 (PMID 10909982)
- Zc3h12a (PMID 30809151)

The compound results in decreased expression of mRNA:
- Aacs, Abca6, Abhd3, Acaa1b, Acat2, Acbd4, Acer2, Acly, Aco1, Acp5, Acsl3, Acsl5, Acsm3, Acss2, Actr6, Acvr2a, Adamts2, Adcy9, Adgra3, Adgrd1, Adgre1, Adgrg2, Adh1, Adhfe1, Adipor2, Adrb3, Adrm1, Aifm2, Ak2, Akr1b8, Akt2, Aldh18a1, Aldh1a7, Aldh1l1, Aldh4a1, Aldh9a1, Alox5ap, Alpk2, Ang, Angptl4, Angptl6, Ankrd44, Ankrd9, Anxa4, Aoc3, Ap2a1, Apbb3, Apcdd1, Apoc1, Apoe, Aqp7, Arfgap3, Arhgap26, Arhgdib, Arhgef5, Arl6ip1, Arnt, Arpc1b, Arrb2, Arrdc2, Arrdc3, Arsa, Asb2, Asb3, Asns, Aspa, Atp13a5, Atp1b2, Atp6v0a1, Atp6v0e, Aurka, Avil, Avpi1, B2m, B3galnt1, B3galt2, Bag4, Bbs5, Bbs7, Bcat2, Bche, Bckdhb, Bhlhb9, Bicc1, Blvrb, Bmal1, Bmp5, Bmpr2, Bscl2, Bud13, C1qa, C1qb, C1qc, C1ra, C1s1, C3, C3ar1, C5ar1, C87436, Cacybp, Calcoco1, Ca13, Ca4, Ca5b, Carhsp1, Casp8, Casr, Cbfb, Cbll1, Cbx4, Ccdc69, Ccdc80, Ccl6, Ccl8, Ccl9, Ccn1, Ccndbp1, Ccr2, Ccrl2, Cd14, Cd163, Cd1d1, Cd209a, Cd209b, Cd209d, Cd209f, Cd209g, Cd226, Cd24a, Cd302, Cd38, Cd48, Cd52, Cd53, Cd74, Cd82, Cdc14a, Cdk2, Cdk5rap1, Cdkal1, Cdkn1a, Cdo1, Cdsn, Cebpa, Cebpb, Cebpd, Cerkl, CES3, Cetn4, Cfb (PMID 18042831)
- Cfd, Cfh, Cfp, Chac1, Champ1, Chchd6, Chil3, Chpt1, Chst1, Chst11, Chst12, Cib1, Cidea, Cidec, Cited2, Cldn15, Clec10a, Clec4a3, Clec4d, Clec7a, Clic4, Clip1, Clmn, Clu, Cnpy3, Cog6, Col3a1, Col6a3, Commd6, Comt, Coro1a, Coro1b, Cox6a1, Cox8a, Cp, Cpeb1, Crebzf, Creg1, Creld1, Crem, Crls1, Csf1r, Csf2ra, Csk, Cstb, Ctdspl, Ctsb, Ctsc, Ctsd, Ctsh, Ctss, Ctsz, Cul4b, Cxcl13, Cxcl14, Cxcl9, Cyb5a, Cyba, Cybb, Cyp1b1, Cyp2e1, Cyp2f2, Cyp4b1, Cyp4v3, Cytip, Ferry3, Dab2, Dap, Dbi, Dbnl, Dcaf5, Ddah1, Ddhd2, Ddi2, Ddit4, Ddx18, Deptor, Dgat1, Dgat2, Dhrs7, Diaph1, Diaph2, Dkk3, Dmrt2, Dnaaf5, Dnajb12, Dnajb2, Dnajc28, Dock11, Dpep1, Dph1, Dpp7, Dpp9, Dpt, Dpyd, Dse, Dusp13b, Dusp26, Dusp7, Dyrk2, Ear2, Echdc1, Echdc2, Echdc3, Ecm1, Edem1, Ednrb, Efemp1, Efhd2, Ehd4, Ehhadh, Eif2ak1, Eif2ak4, Eif2b3, Eif4ebp1, Eif4g1, Ell2, Elmod2, Elovl5, Elovl6, Emilin2, Emx2, Enpep, Epas1, Eps15, Eps8, Ercc5, Errfi1, Ess2, Evi2a, Exoc7, Ext1, F13a1, F3, Fads3, Fah, Fap, Fas, Fasn, Fat1, Fbxl4, Fbxo21, Fbxo31, Fbxo32, Fbxo33, Fbxo4, Fcer1g, Fcgr1, Fcgr2b, Fcgr3, Fcgrt (PMID 18042831)

Compound: Dietary Fats (MeSH D004041)
